Enzyme: dihydrolipoyllysine-residue acetyltransferase
EC 2.3.1.12
Class: Transferases > Acyltransferases > Transferring groups other than aminoacyl groups
Systematic name: acetyl-CoA:enzyme N6-(dihydrolipoyl)lysine S-acetyltransferase
Also called: acetyl-CoA:dihydrolipoamide S-acetyltransferase; dihydrolipoamide S-acetyltransferase; dihydrolipoate acetyltransferase; dihydrolipoic transacetylase; dihydrolipoyl acetyltransferase; lipoate acetyltransferase; lipoate transacetylase; lipoic acetyltransferase; lipoic acid acetyltransferase; lipoic transacetylase; lipoylacetyltransferase; thioltransacetylase A; transacetylase X; enzyme-dihydrolipoyllysine:acetyl-CoA S-acetyltransferase; acetyl-CoA:enzyme 6-N-(dihydrolipoyl)lysine S-acetyltransferase

[Reaction]
acetyl-CoA + enzyme N6-(dihydrolipoyl)lysine = CoA + enzyme N6-(S-acetyldihydrolipoyl)lysine

[Reactions in KEGG]
Acetyl-CoA + Enzyme N6-(dihydrolipoyl)lysine <=> CoA + [Dihydrolipoyllysine-residue acetyltransferase] S-acetyldihydrolipoyllysine (R02569)

[Substrates]
acetyl-CoA; enzyme N6-(dihydrolipoyl)lysine

[Products]
CoA; enzyme N6-(S-acetyldihydrolipoyl)lysine

[Pathways]
Glycolysis / Gluconeogenesis (map00010)
Citrate cycle (TCA cycle) (map00020)
Pyruvate metabolism (map00620)
Lipoic acid metabolism (map00785)
Biosynthesis of secondary metabolites (map01110)
Microbial metabolism in diverse environments (map01120)

[Comment]
A multimer (24-mer or 60-mer, depending on the source) of this enzyme forms the core of the pyruvate dehydrogenase multienzyme complex, and binds tightly both EC 1.2.4.1, pyruvate dehydrogenase (acetyl-transferring) and EC 1.8.1.4, dihydrolipoyl dehydrogenase. The lipoyl group of this enzyme is reductively acetylated by EC 1.2.4.1, and the only observed direction catalysed by EC 2.3.1.12 is that where the acetyl group is passed to coenzyme A.

[Orthologs]
pyruvate dehydrogenase E2 component (dihydrolipoyllysine-residue acetyltransferase) (DLAT, aceF, K00627): human DLAT; budding yeast LAT1; Arabidopsis EMB3003, AT1G54220, AT3G13930, LTA2, LTA3; E. coli aceF

[History]
EC 2.3.1.12 created 1961, modified 2003

[References]
BRADY RO and STADTMAN ER. Enzymatic thioltransacetylation. J Biol Chem 211:621-9 (1954) PMID:13221570
Gunsalus IC. Group transfer and acyl-generating functions of lipoic acid derivatives. In: McElroy WD, Glass B (eds). A Symposium on the Mechanism of Enzyme Action. Baltimore: Johns Hopkins Press; 1954. p. 545-580.
Gunsalus IC et al. Biosynthesis and structure of lipoic acid derivatives. J Am Chem Soc 78:1763-1766 (1956)
Perham RN. Swinging arms and swinging domains in multifunctional enzymes: catalytic machines for multistep reactions. Annu Rev Biochem 69:961-1004 (2000) PMID:10966480
